PBOX-6
Homo sapiens, Comparative Toxicogenomics Database, MeSH C418868

Interactions in context:
- [alvocidib co-treated with PBOX-6] results in decreased expression of BIRC5 protein (PMID 20206141)
- BIRC5 results in decreased susceptibility to PBOX-6 (PMID 20206141)
- [alvocidib co-treated with PBOX-6] results in decreased expression of CCNB1 protein (PMID 20206141)
- [alvocidib co-treated with PBOX-6] results in decreased activity of CDK1 protein (PMID 20206141)

Effects on cell and tissue processes:
- alvocidib promotes the reaction [PBOX-6 results in increased apoptotic process], in K562 Cells (PMID 20206141)
- alvocidib promotes the reaction [PBOX-6 results in increased apoptotic process], in Blood, Cell Line, Tumor (PMID 20206141)
- BIRC5 mutant form promotes the reaction [PBOX-6 results in increased apoptotic process], in K562 Cells (PMID 20206141)
- PBOX-6 results in increased apoptotic process, in K562 Cells (PMID 20206141)
- PBOX-6 results in increased apoptotic process, in Blood, Cell Line, Tumor (PMID 20206141)
- alvocidib inhibits the reaction [PBOX-6 results in decreased cell cycle], in K562 Cells (PMID 20206141)
- PBOX-6 results in decreased cell cycle, in K562 Cells (PMID 20206141)
